Target: spindlin 1
Class: protein
Family: Methyllysine reader proteins
Genes: human SPIN1; mouse Spin1; rat Spin1

Ligands:
MS31 (inhibitor, binding; pKd 7.0; human)
MS31 (inhibitor, inhibition; pIC50 7.1; human; PMID 31260300)
MS8535 (inhibitor, binding; pKd 7.5; human; PMID 38533580)
MS8535 (inhibitor, inhibition; pIC50 6.7; human; PMID 38533580)